MNXR170176: 4-(gamma-L-glutamylamino)butanoyl-[BtrI acyl-carrier protein] monooxygenase

Reaction: 4-(gamma-L-glutamylamino)-(2S)-2-hydroxybutanoyl-[BtrI ACP] (MNXM1090720) + FMN (MNXM1364148) + H2O (WATER) = 4-(gamma-L-glutamylamino)butanoyl-[BtrI ACP] (MNXM1090722) + FMNH2 (MNXM1107623) + O2 (MNXM735438)
Not balanced or not checked.
EC numbers: 1.14.14.13 (4-(gamma-L-glutamylamino)butanoyl-[BtrI acyl-carrier protein] monooxygenase)

The same reaction in each source database:
- Rhea 53960: 4-(gamma-L-glutamylamino)butanoyl-[BtrI ACP] + FMNH2 + O2 = 4-(gamma-L-glutamylamino)-(2S)-2-hydroxybutanoyl-[BtrI ACP] + FMN + H2O + H(+)
